# GLI1
Type: protein
Organism: Homo sapiens
Identifier: P08151
Protein name: Transcription activator GLI1

Curated causal relations that act on it:
1. AKT2 (RAC-beta serine/threonine-protein kinase) up-regulates GLI1 (indirect).
  Evidence (PMID 17845852; Homo sapiens): Ras and akt signaling enhances the nuclear localization of gli1, counteracting its suppression by other modifiers that retain it in the cytoplasm, such as suppressor of fused (sufu).
2. CXCL1 (Growth-regulated alpha protein) up-regulates GLI1 (indirect).
  Evidence (PMID 16885213; Homo sapiens): The data suggest that smo is in fact the source of two signals relevant to the activation of gli: one involving g(i) and the other involving events at smo's c-tail independent of g(i).
3. NRAS (GTPase NRas) up-regulates GLI1 (indirect).
  Evidence (PMID 17845852; Homo sapiens): Ras and akt signaling enhances the nuclear localization of gli1, counteracting its suppression by other modifiers that retain it in the cytoplasm, such as suppressor of fused (sufu)
4. ZIC1 (Zinc finger protein ZIC 1) up-regulates GLI1 (indirect).
  Evidence (PMID 11238441; Homo sapiens, HEK-293T cell): Moreover, gli proteins were translocated to cell nuclei by coexpressed zic proteins, and both proteins regulated each others transcriptional activity.In Nih3t3 and 293t cells, both gli1 and gli3 proteins were located predominantly in the cytoplasm (fig. 2, c, d, h, k, l, and p). Coexpression of zic1 resulted in gli1 and gli3 proteins being translocated to the nucleus in varying levels (fig. 2, e and m).
5. KIF7 (Kinesin-like protein KIF7) stabilizes GLI1 by binding.
  Evidence (PMID 19549984; Mus musculus): Kif7 physically interacted with Gli transcription factors and controlled their proteolysis and stability, and acted both positively and negatively in Hh signaling.
6. MTSS1 (Protein MTSS 1) up-regulates GLI1 by binding.
  Evidence (PMID 17845852; Homo sapiens): Mim is a shh-responsive gene that can potentiate gli transcriptional activity.MIM Appears to regulate target gene expression through its association with the gli complex
  Evidence (PMID 15545630; Homo sapiens, skin): Mim is a shh-responsive gene that can potentiate gli transcriptional activity.MIM Appears to regulate target gene expression through its association with the gli complex
7. HDAC1 (Histone deacetylase 1) up-regulates the activity of GLI1 by deacetylation.
  Evidence (PMID 20081843): Here, we identify a mechanism whereby Hh signalling is regulated, in which acetylation of Gli1 at Lys 518 represents a transcriptional inhibitory switch, while its HDAC1-mediated deacetylation is responsible for transcriptional activation.
8. DYRK1A (Dual specificity tyrosine-phosphorylation-regulated kinase 1A) up-regulates GLI1 by phosphorylation.
  Evidence (PMID 12138125; Homo sapiens; Dyrk1 acts synergistically with Shh to induce transcription of a Gli-promoter-driven luciferase reporter gene and of endogenous alkaline phosphatase.): Dyrk1 phosphorylates gli1 on more than one domain.
9. DYRK1A (Dual specificity tyrosine-phosphorylation-regulated kinase 1A) up-regulates the activity of GLI1 by phosphorylation at Ser408 (GPLPRAPsISTVEPK).
  Evidence (PMID 28735864; Homo sapiens): Here, we have used an in vitro kinase assay and phospho-peptide mass spectrometry analysis to identify site(s) of direct phosphorylation of GLI1 by DYRK1A and have determined that DYRK1A phosphorylates GLI1 at Ser408 within its nuclear localization sequence. The kinase DYRK1A (dual-specificity tyrosine phosphorylation regulated kinase 1a) has been shown to activate GLI1 via a phosphorylation event, leading to the translocation of GLI1 from the cytoplasm to the nucleus .
10. HCK (Tyrosine-protein kinase HCK) up-regulates the activity of GLI1 by phosphorylation.
  Evidence (PMID 26619401; Homo sapiens): These results suggest that the interaction between Gli1 and Hck or the phosphorylation of Gli1 by Hck disrupts Sufu-Gli1 interaction. We showed that tyrosine kinase Hck activates Gli1 and the kinase activity is required for its maximum effect.
11. IKBKB (Inhibitor of nuclear factor kappa-B kinase subunit beta) up-regulates the activity of GLI1 by phosphorylation.
  Evidence (PMID 26603838; Homo sapiens): Active IKKbeta promotes the stability of GLI1 oncogene in diffuse large B-cell lymphoma. Herein, we demonstrate that IKKbeta phosphorylates GLI1 in DLBCL.
12. MAPK1 (Mitogen-activated protein kinase 1) up-regulates the activity of GLI1 by phosphorylation at Ser116 (FINSRCTsPGGSYGH), Ser102 (LQTVIRTsPSSLVAF), Ser130 (HLSIGTMsPSLGFPA).
  Evidence (PMID 35831023; in vitro): We conclude that multisite phosphorylation of GLI1 by ERK2 or other MAP kinases weakens GLI1-SUFU binding, thereby facilitating GLI1 activation and contributing to both physiological and pathological crosstalk.
13. PRKCI (Protein kinase C iota type) up-regulates the activity of GLI1 by phosphorylation.
  Evidence (PMID 26343727; Homo sapiens): Although functioning downstream of SMO, aPKC-ι/λ phosphorylates and activates GLI1, resulting in maximal DNA binding and transcriptional activation [ xref ].
14. RPS6KB1 (Ribosomal protein S6 kinase beta-1) up-regulates GLI1 by phosphorylation at Ser84 (LTKKRALsISPLSDA).
  Evidence (PMID 22439934; Homo sapiens): In this study, we found that an activated mtor/s6k1 pathway promotes gli1 transcriptional activity and oncogenic function through s6k1-mediated gli1 phosphorylation at ser84, which releases gli1 from its endogenous inhibitor, sufu.
15. ULK3 (Serine/threonine-protein kinase ULK3) up-regulates the activity of GLI1 by phosphorylation.
  Evidence (PMID 19878745; Homo sapiens, HEK-293 cell): We show that ULK3 is able to phosphorylate three mammalian GLI proteins in vitro.   Our data suggest that serine/threonine kinase ULK3 is involved in the SHH pathway as a positive regulator of GLI proteins.
16. ZIC1 (Zinc finger protein ZIC 1) up-regulates GLI1 by relocalization.
  Evidence (PMID 11238441; Homo sapiens): Co-expression of zic1 resulted in gli1 and gli3 proteins being translocated to the nucleus in varying levels
17. GLI1 (Transcription activator GLI1) increases the expression of GLI1 by transcriptional regulation (indirect).
  Evidence (PMID 16571352; Mus musculus, MEF cell): Primary mouse embryonic fibroblasts responded to Shh stimulation with the induction of Hh target genes Gli1, Ptc1, and Hip1.These observations support the previously advanced notion of a functional redundancy or cooperativity between Gli2 and Gli1 in activation of target genes [18] and [43] and indicate a functional cooperation between Gli3 and Gli1.
18. GLI2 (Transcription activator GLI2) increases the expression of GLI1 by transcriptional regulation (indirect).
  Evidence (PMID 16571352; Mus musculus, MEF cell): Primary mouse embryonic fibroblasts responded to Shh stimulation with the induction of Hh target genes Gli1, Ptc1, and Hip1.These observations support the previously advanced notion of a functional redundancy or cooperativity between Gli2 and Gli1 in activation of target genes [18] and [43] and indicate a functional cooperation between Gli3 and Gli1.
19. KCTD11 (BTB/POZ domain-containing protein KCTD11) down-regulates the activity of GLI1 (indirect).
  Evidence (PMID 15249678; In absence of Hh): REN(KCTD11) seems to inhibit medulloblastoma growth by negatively regulating the Hedgehog pathway because it antagonizes the Gli-mediated transactivation of Hedgehog target genes, by affecting Gli1 nuclear transfer, and its growth inhibitory activity is impaired by Gli1 inactivation.
20. PTEN (Phosphatidylinositol 3,4,5-trisphosphate 3-phosphatase and dual-specificity protein phosphatase PTEN) down-regulates GLI1 (indirect).
  Evidence (PMID 17157787; Homo sapiens; PTEN is a suppressor of RAS-AKT function): Moreover, suppressors of ras akt function, such as the tumor-suppressor pten, and the attenuation of ras signaling involved in senescence, could be thus viewed as modulators of the gli code
  Evidence (PMID 17845852; Homo sapiens; PTEN is a suppressor of RAS-AKT function): Moreover, suppressors of ras akt function, such as the tumor-suppressor pten, and the attenuation of ras signaling involved in senescence, could be thus viewed as modulators of the gli code
21. KAT2B (Histone acetyltransferase KAT2B) down-regulates the activity of GLI1 by acetylation.
  Evidence (PMID 32917954): NR3C1 impaired GLI1 function by dynamically modulating the recruitment of PCAF acetyltransferase
22. NUMB (Protein numb homolog) down-regulates GLI1 by binding.
  Evidence (PMID 20818436; Homo sapiens): The consequent activation of_ itch, together with the recruitment of gli1 through direct binding with_ numb, allows gli1 to enter into the complex, resulting in gli1 ubiquitination and degradation.
23. SGK1 (Serine/threonine-protein kinase Sgk1) down-regulates GLI1 by binding.
  Evidence (PMID 25790864; Homo sapiens): SGK1 is known to inhibit another intrinsic pathway, the Hedgehog pathway, through downregulation of SMO and the GLI transcription factor family
24. SUFU (Suppressor of fused homolog) down-regulates the activity of GLI1 by binding.
  Evidence (PMID 15367681): Here we characterize structural and functional determinants of Su(fu) required for Gli regulation and show that Su(fu) contains at least two distinct domains: a highly conserved carboxy-terminal region required for binding to the amino-terminal ends of the Gli proteins and a unique amino-terminal domain that binds the carboxy-terminal tail of Gli1. While each domain is capable of binding to different Gli1 regions independently, interactions between Su(fu) and Gli1 at both sites are required for cytoplasmic tethering and repression of Gli1
25. 2-[[3-[[2-(dimethylamino)phenyl]methyl]-2-pyridin-4-yl-1,3-diazinan-1-yl]methyl]-N,N-dimethylaniline (small molecule) down-regulates GLI1 by chemical inhibition.
  Evidence (PMID 17494766; Homo sapiens, breast cancer cell, prostate gland cancer cell): Gant61 was able to efficiently block gli1 as well as gli2-induced transcription
26. 4-(2,4,5-tripyridin-4-yl-3-thiophenyl)pyridine (small molecule) down-regulates GLI1 by chemical inhibition.
  Evidence (PMID 19860666; Homo sapiens, breast cancer cell, lung cancer cell): Gant58 is a gli antagonist that inhibits gli1-induced transcription
27. AMPK (complex: PRKAB2, PRKAG1, PRKAA2, PRKAA1, PRKAG3, PRKAG2, PRKAB1) destabilizes GLI1 by phosphorylation at Ser408 (GPLPRAPsISTVEPK), Thr1074 (QRGSSGHtPPPSGPP), Ser102 (LQTVIRTsPSSLVAF).
  Evidence (PMID 26843621): Indeed we show that AMPK phosphorylates Gli1 at the unique residue Ser408, which is conserved only in primates but not in other species. Once phosphorylated, Gli1 is targeted for proteasomal degradation.
  Evidence (PMID 26190112): Activation of AMPK reduces GLI1 protein levels and stability, thus blocking Sonic-hedgehog-induced transcriptional activity. AMPK phosphorylates GLI1 at serines 102 and 408 and threonine 1074. Mutation of these three sites into alanine prevents phosphorylation by AMPK. This leads to increased GLI1 protein stability, transcriptional activity, and oncogenic potency.
28. MAPK14 (Mitogen-activated protein kinase 14) destabilizes GLI1 by phosphorylation at Ser937 (FLGGSQVsPSRAKAP), Ser982 (VVGANRAsHRAAAPP), Ser941 (S-->A).
  Evidence (PMID 38307877; Homo sapiens, HEK-293T cell): Here, we show that SHH inactivates p38α (MAPK14) in a smoothened-dependent manner, conversely, p38α directly phosphorylates GLI1 on Ser937/Ser941 (human/mouse) to induce GLI1's proteasomal degradation and negates the transcription of SHH signaling.
29. PKA (protein family: PRKACA, PRKACG, PRKACB) down-regulates the activity of GLI1 by phosphorylation at Thr374 (PGCTKRYtDPSSLRK).
  Evidence (PMID 16293631; Chlorocebus aethiops, COS-7 cell): Here, we report that activation of PKA retains Gli1 in the cytoplasm.Mutation analysis identifies Thr374 as a major PKA site determining Gli1 protein localization.
30. PRKAA1 (5'-AMP-activated protein kinase catalytic subunit alpha-1) down-regulates the activity of GLI1 by phosphorylation at Ser102 (LQTVIRTsPSSLVAF), Thr1074 (QRGSSGHtPPPSGPP), Ser408 (GPLPRAPsISTVEPK).
  Evidence (PMID 26190112; Homo sapiens): AMPK phosphorylates GLI1 at serines 102 and 408 and threonine 1074. Mutation of these three sites into alanine prevents phosphorylation by AMPK. This in turn leads to increased GLI1 protein stability, transcriptional activity, and oncogenic potency.
31. PRKACA (cAMP-dependent protein kinase catalytic subunit alpha) down-regulates GLI1 by phosphorylation.
  Evidence (PMID 16293631): We report that activation of PKA retains Gli1 in the cytoplasm. Conversely, inhibition of PKA activity promotes nuclear accumulation of Gli1.We provide direct evidence to support that the cAMP/PKA signaling axis regulates Gli1 protein localization primarily through a site at Thr374. .These data suggest that Thr374 is an important PKA site responsible for PKA phosphorylation and for the transcriptional activity of Gli1.
32. hsa-miR-338-3p (microRNA) represses the expression of GLI1 by post transcriptional regulation (indirect).
  Evidence (PMID 29069716; Homo sapiens, MHCC97-H cell): Transfection of MHCC-97H cells with the miR-338-3p mimic resulted in a significant decrease in Gli1 protein and mRNA expression, transfection with the miR-338-3p inhibitor had the opposite effect.
33. DCAF7 (DDB1- and CUL4-associated factor 7) represses the expression of GLI1 by transcriptional regulation (indirect).
  Evidence (PMID 16887337; Homo sapiens, HEK-293T cell, SZ-95 cell): HAN11 and mDia1 repressed DYRK1A-dependent GLI1 transcriptional activity. The studies of SZ95 cells suggest that HAN11 reduces GLI1-dependent transcription by decreasing the nuclear pool of GLI1.
34. GLI3 (Transcription activator GLI3) represses the expression of GLI1 by transcriptional regulation (indirect).
  Evidence (PMID 16571352; Mus musculus, MEF cell): The basal expression of Gli1, Ptc1, and Hip1 was positively associated with the loss of Gli3 alleles.These findings implicate Gli3 as a repressor of Hh target gene expression.
35. BTRC (F-box/WD repeat-containing protein 1A) destabilizes GLI1 by ubiquitination.
  Evidence (PMID 16421275; Mus musculus, NIH-3T3 cell): Here we show that Gli is rapidly destroyed by the proteasome and that mouse basal cell carcinoma induction correlates with Gli protein accumulation. We identify two independent destruction signals in Gli1, D(N) and D(C), and show that removal of these signals stabilizes Gli1 protein and rapidly accelerates tumor formation in transgenic animals.Levels of _TrCP appeared to be limiting for Gli1 degradation, as increasing the levels of _TrCP protein significantly decreased steady-state levels of Gli1 protein
36. ITCH (E3 ubiquitin-protein ligase Itchy homolog) down-regulates GLI1 by ubiquitination.
  Evidence (PMID 17115028; Homo sapiens, brain cancer cell): The consequent activation of_ itch, together with the recruitment of gli1 through direct binding with_ numb, allows gli1 to enter into the complex, resulting in gli1 ubiquitination and degradation. we demonstrate that the hedgehog transcription factor gli1 is targeted by numb for itch-dependent ubiquitination, which suppresses hedgehog signals, thus arresting growth and promoting cell differentiation
  Evidence (PMID 20818436; Homo sapiens): The consequent activation of_ itch, together with the recruitment of gli1 through direct binding with_ numb, allows gli1 to enter into the complex, resulting in gli1 ubiquitination and degradation. we demonstrate that the hedgehog transcription factor gli1 is targeted by numb for itch-dependent ubiquitination, which suppresses hedgehog signals, thus arresting growth and promoting cell differentiation